Global Gene Expression Profiling in Omental Adipose Tissue of Morbidly Obese Diabetic African Americans
Global Gene Expression Profiling in Omental Adipose Tissue of Morbidly Obese Diabetic African Americans. Ayo P. Doumatey, et al. J Endocrinol Metab. 2015 Jun;5(3):199-210. PMC4618674, Figure 2

A. Telomere extension by telomerase with overlay of glucose uptake function through TNSK2B. Regulation of actin-based motility by Rho with intersection of D-myo-inositol (1,4,5)-triphosphate biosynthesis through PIP5K and interaction with type 2 diabetes signaling pathway

Possible Homo sapiens genes, matched automatically to the figure's text: POR, TERF2, ERF, CP, RHO, CDC42, GSN, CFL1
